Organism: Methylobacillus flagellatus (strain ATCC 51484 / DSM 6875 / VKM B-1610 / KT)

Sub-pathway: (S)-dihydroorotate from bicarbonate
Step 2 of 3: Aspartate carbamoyltransferase catalytic subunit, gene pyrB (Mfla_2102), UniProt Q1GZG8, EC 2.1.3.2
  carbamoyl phosphate + L-aspartate = N-carbamoyl-L-aspartate + phosphate + H(+) [RHEA:20013]
  Evidence for the pathway: by sequence model
Step 3 of 3: Dihydroorotase, gene pyrC (Mfla_2280), UniProt Q1GYZ0, EC 3.5.2.3
  (S)-dihydroorotate + H2O = N-carbamoyl-L-aspartate + H(+) [RHEA:24296]
  Cofactors: Zn(2+)
  Evidence for the pathway: by sequence model

Sub-pathway: orotate from (S)-dihydroorotate (quinone route)
Step 1 of 1: Dihydroorotate dehydrogenase (quinone), gene pyrD (Mfla_0506), UniProt Q1H411, EC 1.3.5.2
  (S)-dihydroorotate + a quinone = orotate + a quinol [RHEA:30187]
  Cofactors: FMN
  Location: Cell membrane; Peripheral membrane protein
  Function: Catalyzes the conversion of dihydroorotate to orotate with quinone as electron acceptor.
  Evidence for the pathway: by sequence model

Pathway: UMP biosynthesis via de novo pathway (pyrimidine metabolism) in Methylobacillus flagellatus (strain ATCC 51484 / DSM 6875 / VKM B-1610 / KT).
